MNXR186304: reaction in the MetaNetX namespace

Reaction: alpha-D-galactose 6-phosphate (MNXM1103987) [side 1] + Protein-Histidines (MNXM680853) [side 1] = alpha-D-galactose (MNXM1364486) [side 2] + 3 H(+) (MNXM1) [side 1] + N(pros)-phospho-L-histidine residue (MNXM726468) [side 1]
Mass and charge balanced. Transport between compartments.

The same reaction in each source database:
- ModelSEED rxn45446: alpha-D-Galactose [outside] + PTSH-PHOSPHORYLATED [inside] = 6-Phospho-D-galactose [inside] + Protein-Histidines [inside]
